2-tert-butylphenol
organism not stated, Comparative Toxicogenomics Database, MeSH C035406

2-tert-butylphenol results in increased activity of protein:
- THRB (PMID 18092857)
